Type: protein
Organism: Homo sapiens

Curated causal relations that act on it:
C1QBP (Complement component 1 Q subcomponent-binding protein, mitochondrial) up-regulates the activity of [this protein] by binding.
  Evidence (PMID 14691569; Homo sapiens; Regulation of binding): Cytokeratin 1 binds to both gC1qR and u-PAR. Our data suggest that formation of HK (and Factor XII) binding sites along endothelial cell membranes consists of bimolecular com-plexes of gC1qR-cytokeratin 1 and u-PAR-cytokeratin 1, with gC1qR binding being favored.

PLAUR (Urokinase plasminogen activator surface receptor) up-regulates the activity of [this protein] by binding.
  Evidence (PMID 14691569; Homo sapiens; Regulation of binding): Cytokeratin 1 binds to both gC1qR and u-PAR. Our data suggest that formation of HK (and Factor XII) binding sites along endothelial cell membranes consists of bimolecular com-plexes of gC1qR-cytokeratin 1 and u-PAR-cytokeratin 1, with gC1qR binding being favored.

CRH (Corticotropin-releasing hormone) increases the expression of [this protein] by transcriptional regulation (indirect).
  Evidence (PMID 15787816; Homo sapiens; Regulation of expression): CRH also increased AP-1 binding activity, cell granularity, cytokeratin 1 and involucrin expression, and inhibited cytokeratin 14 expression.

IL1B (Interleukin-1 beta) represses the expression of [this protein] by transcriptional regulation (indirect).
  Evidence (PMID 17982242; Homo sapiens; Regulation of expression): IL-1β alone decreased the expression of E-cadherin and cytokeratin

TGFB1 (Transforming growth factor beta-1 proprotein) represses the expression of [this protein] by transcriptional regulation (indirect).
  Evidence (PMID 16258965; Homo sapiens; Regulation): TGFβ1 and TGFβ2 induce loss of epithelial morphology, cytokeratin, and membrane-associated Zonula Occludens-1 and increase the smooth muscle markers calponin and caldesmon

TGFB2 (Transforming growth factor beta-2 proprotein) represses the expression of [this protein] by transcriptional regulation (indirect).
  Evidence (PMID 16258965; Homo sapiens; Regulation): Immunolocalization of the epithelial marker cytokeratin demonstrates decreased staining by 48 hr after the addition of TGFβ1 or TGFβ2

Regulated entity: KRT1
Identifier: P04264
Protein name: Keratin, type II cytoskeletal 1